# Adrenodoxin, mitochondrial precursor (gene FDX1, UniProt P10109, HMDBP02111, locus 11q22); also called Adrenal ferredoxin, Ferredoxin- 1, Hepatoredoxin

Organism: Homo sapiens
Type: enzyme
Location: Secreted
General function: Energy production and conversion
Specific function: Participates in the synthesis of thyroid hormones. Transfers electrons from adrenodoxin reductase to the cholesterol side chain cleavage cytochrome P450
Domains: Fer2 (PF00111)

## Associated metabolites
Mitotane (PMID 3770229, 11159707, 9118466)

## Gene Ontology
Function: cation binding; electron transporter activity; transition metal ion binding; ion binding; transporter activity; iron ion binding; binding
Process: physiological process; metabolism; cellular metabolism; electron transport; generation of precursor metabolites and energy

## References
PMID 3229285, PMID 3343244, PMID 2969697, PMID 2340092, PMID 12699818, PMID 1909889